LINC01275 (Homo sapiens): relations recorded in Comparative Toxicogenomics Database

LINC01275 is affected by S-(1,2-dichlorovinyl)-L-cysteine [PMID 35811015]; lipopolysaccharide [PMID 35811015]; titanium dioxide [PMID 34973136].